gallate degradation II (GALLATE-DEGRADATION-I-PWY)

Organism: Pseudomonas aeruginosa PAO1
Source: PAMDB

Metabolites:
Hydrogen ion; Water; Oxygen; pyruvate; oxaloacetate; gallate; 2-pyrone-4,6-dicarboxylate; (1E,3E)-4-hydroxybuta-1,3-diene-1,2,4-tricarboxylate; 2-hydroxy-4-oxobutane-1,2,4-tricarboxylate; (1E)-4-oxobut-1-ene-1,2,4-tricarboxylate